Pathway figure: Potential apoptotic pathway for anticancer effects of RPL against lung cancer
Paper: A Network Pharmacology Approach to Investigate the Anticancer Mechanism and Potential Active Ingredients of Rheum palmatum L. Against Lung Cancer via Induction of Apoptosis. Qing Zhang, et al. Front Pharmacol. 2020;11:528308. PMC7672213, F6
Possible Homo sapiens genes, matched automatically to the figure's text: CHAT, AN, DIABLO, ATM

Caption: The potential apoptotic pathway for anticancer effects of RPL against lung cancer.
